SCN2A-SCN2B complex
Homo sapiens, CORUM

Voltage-gated sodium channels play an essential biophysical role on many excitable cells such as neurons. They transmit electrical signals through action potential (AP) generation and propagation in the peripheral (PNS) and central nervous systems (CNS). Each sodium channel is formed by one alpha-subunit and one or more beta-subunits. There is growing evidence indicating that mutations, changes in expression, or inappropriate modulation of these channels can lead to electrical instability of the cell membrane and inappropriate spontaneous activity observed during pathological states (PMID: 18537643).

Synonyms: Nav1.2-beta2 complex
Functions: sodium ion transmembrane transport
Drugs: Benzocaine and lidocaine inhibit activity of SCN2A-SCN2B complex (PMID: 18537643).
Purification: x-ray crystallography
Reference: PMID 26894959

Subunits (2):
- SCN2A (sodium voltage-gated channel alpha subunit 2): Sodium channel protein type 2 subunit alpha
- SCN2B (sodium voltage-gated channel beta subunit 2): Sodium channel regulatory subunit beta-2
